RHEA:59040: 4alpha-formyl-stigmasta-7,24(24(1))-dien-3beta-ol + 2 Fe(II)-[cytochrome b5] + O2 + H(+) = 4alpha-carboxy-stigmasta-7,24(24(1))-dien-3beta-ol + 2 Fe(III)-[cytochrome b5] + H2O

Left side:
- 4alpha-formyl-stigmasta-7,24(24(1))-dien-3beta-ol [(24Z)-4α-formyl-stigmasta-7,24(241)-dien-3β-ol]: CHEBI:142929; formula C30H48O2, charge 0; SMILES C/C=C(/CC[C@@H](C)[C@H]1CC[C@H]2C3=CC[C@H]4[C@H](C=O)[C@@H](O)CC[C@]4(C)[C@H]3CC[C@]12C)C(C)C
- O2 [dioxygen]: CHEBI:15379; formula O2, charge 0; SMILES O=O
- H(+) [hydron]: CHEBI:15378; formula H, charge 1; SMILES [H+]
- 2 x Fe(II)-[cytochrome b5]: GENERIC:10438; reactive part Fe(2+) (CHEBI:29033)
Right side:
- 4alpha-carboxy-stigmasta-7,24(24(1))-dien-3beta-ol [4α-carboxy-stigmasta-7,24(241)-dien-3β-ol(1−)]: CHEBI:142919; formula C30H47O3, charge -1; SMILES C/C=C(/CC[C@@H](C)[C@H]1CC[C@H]2C3=CC[C@H]4[C@H](C(=O)[O-])[C@@H](O)CC[C@]4(C)[C@H]3CC[C@]12C)C(C)C
- H2O [water]: CHEBI:15377; formula H2O, charge 0; SMILES O
- 2 x Fe(III)-[cytochrome b5]: GENERIC:10439; reactive part Fe(3+) (CHEBI:29034)
Reaction SMILES (left to right): [H][C@@]12CC[C@]([H])([C@H](C)CC/C(=C/C)C(C)C)[C@@]1(C)CC[C@@]1([H])/C2=C\C[C@@]2([H])[C@H](C=O)[C@@H](O)CC[C@]12C.[Fe+2].[Fe+2].O=O.[H+]>>[H][C@@]12CC[C@]([H])([C@H](C)CC/C(=C/C)C(C)C)[C@@]1(C)CC[C@@]1([H])/C2=C\C[C@@]2([H])[C@H](C(=O)[O-])[C@@H](O)CC[C@]12C.[Fe+3].[Fe+3].[H]O[H]
Status: approved, chemically balanced.
Cross-references: MetaCyc RXN-11937
Comment: RHEA:59040 part of RHEA:59028

Literature: PMID:8505296, PMID:14653780, PMID:21147141
